Relations of Homo sapiens BRWD1-AS2 in Comparative Toxicogenomics Database, through Pathway Commons
Gene-to-gene relations here were derived automatically, often by joining two papers through a shared chemical. They need not mean that one gene acts on the other.

BRWD1-AS2 is affected by 3-methylcholanthrene [PMID 20348232].
BRWD1-AS2 is in a complex with AHR.